Swimming behavior enabled by syngap1a and syngap1b Drer
GO-CAM causal activity model. Organism: Danio rerio.
Gene products: syngap1a, syngap1b

Activities:
1. activity of syngap1a [PMID 39050824]
   is causally upstream of or within swimming behavior [PMID 39050824]

2. activity of syngap1b [PMID 39050824]
   is causally upstream of or within swimming behavior [PMID 39050824]